NAD biosynthesis II (from tryptophan)

Organism: Homo sapiens
Source: HumanCyc (Pathway Commons 12) NADSYN-PWY

Steps in order:

Step 1: L-tryptophan + oxygen + 2 H+ → N-formylkynurenine
Inputs: trp + O2 + 2 H+
Outputs: N-formylkynurenine
Takes place in: cytosol
Enzyme or catalyst: TDO (TDO2) with cofactor protoheme IX (EC 1.13.11.11)
References, PMID: 18027945, 18370401
Next: step 2

Step 2: N-formylkynurenine + H2O → L-kynurenine + formate + 3 H+
Inputs: H2O + N-formylkynurenine
Outputs: 3 H+ + formate + L-kynurenine
Takes place in: cytosol
Enzyme or catalyst: KF (AFMID) (EC 3.5.1.9)
Next: step 3

Step 3: L-kynurenine + NADPH + oxygen + H+ → 3-hydroxy-L-kynurenine + NADP+ + H2O
Inputs: NADPH + O2 + H+ + L-kynurenine
Outputs: NADP+ + H2O + 3-hydroxy-L-kynurenine
Takes place in: cytosol
Enzyme or catalyst: Kynurenine 3-monooxygenase (KMO) [mitochondrial outer membrane] with cofactor FAD; inhibited by (3-nitrobenzoyl)alanine; inhibited by pyridoxal-P; inhibited by chloride (EC 1.14.13.9)
This NADPH dependent flavin monooxygenase uses NADPH more efficiently than NADH. anthranilate, kynurenate and trp were not substrates for this enzyme. Inhibition by pyridoxal-P was non-competitive with respect to both substrates. Inhibition by cl- was competitive with respect to NADPH and noncompetitive with respect to L-kynurenine (PMID 10672018).
Where:
  (3-nitrobenzoyl)alanine = (1S)-N-(1,3-benzodioxol-5-yl)-1-(hydroxymethyl)-7-methoxy-9-methyl-1'-spiro[2,3-dihydro-1H-pyrido[3,4-b]indole-4,4'-piperidine]carboxamide
References, PMID: 9237672, 10672018
Next: step 4

Step 4: 3-hydroxy-L-kynurenine + H2O → 3-hydroxyanthranilate + L-alanine + H+
Inputs: H2O + 3-hydroxy-L-kynurenine
Outputs: ala + H+ + 3-hydroxyanthranilate
Takes place in: cytosol
Enzyme or catalyst: Kynureninase (EC 3.7.1.3)
Next: step 5

Step 5: 3-hydroxyanthranilate + oxygen → aminocarboxymuconate semialdehyde
Inputs: O2 + 3-hydroxyanthranilate
Outputs: aminocarboxymuconate semialdehyde
Takes place in: cytosol
Enzyme or catalyst: 3-HAO (HAAO) with cofactor Fe2+; inhibited by Zn2+; inhibited by 3-hydroxybenzoate; inhibited by Cd2+ (EC 1.13.11.6)
This enzyme catalyzes the conversion of 3-hydroxyanthranilate to the unstable intermediate aminocarboxymuconate semialdehyde which spontaneously rearranges to quinolinate, a compound that leads to the biosynthesis of NAD+ (see pathway NAD biosynthesis from 2-amino-3-carboxymuconate semialdehyde) (in (PMID 12007609).
References, PMID: 12007609
Next: step 6

Step 6: aminocarboxymuconate semialdehyde → quinolinate + H2O + H+
Inputs: aminocarboxymuconate semialdehyde
Outputs: H2O + quinolinate + H+
Takes place in: cytosol
Next: step 7

Step 7: 5-phospho-alpha-D-ribose 1-diphosphate + quinolinate + 2 H+ → beta-nicotinate D-ribonucleotide + CO2 + diphosphate
Inputs: 2 H+ + 5-phospho-alpha-D-ribose 1-diphosphate + quinolinate
Outputs: diphosphate + CO2 + beta-nicotinate D-ribonucleotide
Takes place in: cytosol
Enzyme or catalyst: Nicotinate-nucleotide pyrophosphorylase [carboxylating] (QPRT) (EC 2.4.2.19)
Where:
  beta-nicotinate D-ribonucleotide = nicotinic acid D-ribonucleotide
Next: step 8

Step 8: ATP + beta-nicotinate D-ribonucleotide + H+ → nicotinate adenine dinucleotide + diphosphate
Inputs: ATP + H+ + beta-nicotinate D-ribonucleotide
Outputs: diphosphate + nicotinate adenine dinucleotide
Takes place in: cytosol
Enzyme or catalyst: PNAT-3 (NMNAT3) | Nicotinamide mononucleotide adenylyltransferase 1 (NMNAT1) | Nicotinamide mononucleotide adenylyltransferase 2 (NMNAT2) (EC 2.7.7.18)
Where:
  nicotinate adenine dinucleotide = deamido-NAD(+)
Next: step 9

Step 9: ATP + nicotinate adenine dinucleotide + L-glutamine + H2O → L-glutamate + AMP + NAD+ + diphosphate + H+
Inputs: ATP + H2O + nicotinate adenine dinucleotide + gln
Outputs: diphosphate + glt + H+ + NAD+ + AMP
Takes place in: cytosol
Enzyme or catalyst: Glutamine-dependent NAD(+) synthetase (NADSYN1) (EC 6.3.5.1)

Members (10): AFMID, HAAO, KMO, KYNU, NADSYN1, NMNAT1, NMNAT2, NMNAT3, QPRT, TDO2